LPS lipid A biosynthesis in Fusobacterium nucleatum subsp. nucleatum (strain ATCC 25586 / DSM 15643 / BCRC 10681 / CIP 101130 / JCM 8532 / KCTC 2640 / LMG 13131 / VPI 4355)

Class: Bacterial outer membrane biogenesis

Member: Bifunctional protein GlmU, gene glmU (FN1991), UniProt Q8RHM3, EC 2.7.7.23, 2.3.1.157
  alpha-D-glucosamine 1-phosphate + acetyl-CoA = N-acetyl-alpha-D-glucosamine 1-phosphate + CoA + H(+) [RHEA:13725]
  N-acetyl-alpha-D-glucosamine 1-phosphate + UTP + H(+) = UDP-N-acetyl-alpha-D-glucosamine + diphosphate [RHEA:13509]
  Cofactors: Mg(2+)
  Location: Cytoplasm
  Evidence for the pathway: by sequence model
Member: UDP-3-O-acylglucosamine N-acyltransferase, gene lpxD (FN1909), UniProt Q8R6D9, EC 2.3.1.191
  a UDP-3-O-[(3R)-3-hydroxyacyl]-alpha-D-glucosamine + a (3R)-hydroxyacyl-[ACP] = a UDP-2-N,3-O-bis[(3R)-3-hydroxyacyl]-alpha-D-glucosamine + holo-[ACP] + H(+) [RHEA:53836]
  Function: Catalyzes the N-acylation of UDP-3-O-acylglucosamine using 3-hydroxyacyl-ACP as the acyl donor. Is involved in the biosynthesis of lipid A, a phosphorylated glycolipid that anchors the lipopolysaccharide to the outer membrane of the cell.
  Evidence for the pathway: by sequence model
